Reactions and enzymes of one metabolic pathway
-  (EC 2.4.1): UDP-alpha-D-glucose + trans-zeatin = H+ + trans-zeatin-9-N-glucoside + UDP
   note: natural substrates
   ids: MetaCyc RXN-4722
-  (EC 2.4.1): UDP-alpha-D-glucose + dihydrozeatin = H+ + dihydrozeatin-9-N-glucoside + UDP
   note: natural substrates
   ids: MetaCyc RXN-4725
-  (EC 2.4.1): UDP-alpha-D-glucose + N6-dimethylallyladenine = H+ + isopentenyladenine-9-N-glucoside + UDP
   note: natural substrates
   ids: MetaCyc RXN-4728
-  (EC 2.4.1): UDP-alpha-D-glucose + benzyladenine = H+ + benzyladenine-9-N-glucoside + UDP
   note: natural substrates
   ids: MetaCyc RXN-4730
-  (EC 2.4.1): UDP-alpha-D-glucose + kinetin = H+ + kinetin-9-N-glucoside + UDP
   note: natural substrates
   ids: MetaCyc RXN-4732
-  (EC 2.4.1): UDP-alpha-D-glucose + cis-zeatin = H+ + cis-zeatin-9-N-glucoside + UDP
   note: natural substrates
   ids: MetaCyc RXN-4734
Gene names in square brackets are Swiss-Prot proteins with that EC number.

Pathway: cytokinins 9-N-glucoside biosynthesis (MetaCyc pathway; reactions matched in BKMS-react)